Regulon: GlcC regulon
Organism: Mesorhizobium loti MAFF303099
Source: RegPrecise 3
Regulator type: Transcription factor
Regulation mode: activator (repressor)
Size: 7 genes in 3 operons
Method: comparative genomics reconstruction; positions are relative to the first gene's start codon
Biological process: Glycolate utilization
Effector: Glycolate
Regulator family: GntR/Others
Regulator locus tag: mll6911
Regulog: GlcC - Rhizobiales

Regulated operons:
Operon glcC-lldD
  Site: AATTGGATAAATAATTTGACCAGTT at -78 (score 4.6)
  glcC (mll6911): Glycolate utilization operon transcriptional activator
  lldD (mll6909): L-lactate dehydrogenase (EC 1.1.2.3)
Operon glcD-mlr6918-glcE-glcF
  Site: CACTGGTAAAAGATTTTGACCAGTG at -113 (score 4.4)
  glcD (mlr6916): Glycolate dehydrogenase (EC 1.1.99.14), subunit GlcD
  mlr6918: hypothetical protein
  glcE (mlr6919): Glycolate dehydrogenase (EC 1.1.99.14), FAD-binding subunit GlcE
  glcF (mlr6920): Glycolate dehydrogenase (EC 1.1.99.14), iron-sulfur subunit GlcF
Operon mlr6914
  Site: AACTGGTCAAATTATTTATCCAATT at -156 (score 5.2)
  mlr6914: uncharacterized conserved membrane protein
